MNXR161075: Phospholipid: diacylglycerol acyltransferase (22:6(4Z,7Z,10Z,13Z,16Z,19Z)/20:5(5Z,8Z,11Z,14Z,17Z)/22:6(4Z,7Z,10Z,13Z,16Z,19Z))

Reaction: 1,2-Diacyl-sn-glycerol(22:6(4Z,7Z,10Z,13Z,16Z,19Z)/20:5(5Z,8Z,11Z,14Z,17Z)) + Phosphatidylcholine(18:2(9Z,12Z)/22:6(4Z,7Z,10Z,13Z,16Z,19Z)) = 1-18:2(9Z,12Z)-2-lysophosphatidylcholine + Triacylglycerol (22:6(4Z,7Z,10Z,13Z,16Z,19Z)/20:5(5Z,8Z,11Z,14Z,17Z)/22:6(4Z,7Z,10Z,13Z,16Z,19Z))
Not balanced or not checked.
Compounds:
- 1,2-Diacyl-sn-glycerol(22:6(4Z,7Z,10Z,13Z,16Z,19Z)/20:5(5Z,8Z,11Z,14Z,17Z)) (MNXM1091585; biggM:12dgr226n3205n3)
- Phosphatidylcholine(18:2(9Z,12Z)/22:6(4Z,7Z,10Z,13Z,16Z,19Z)) (MNXM1093791; biggM:pc182n6226n3)
- 1-18:2(9Z,12Z)-2-lysophosphatidylcholine (MNXM1091653; biggM:1agpc182)
- Triacylglycerol (22:6(4Z,7Z,10Z,13Z,16Z,19Z)/20:5(5Z,8Z,11Z,14Z,17Z)/22:6(4Z,7Z,10Z,13Z,16Z,19Z)) (MNXM1094236; biggM:tag226n3205n3226n3)

The same reaction in each source database:
- BiGG PLDAGAT_DHA_EPA_DHA_PC_8_c (Phospholipid: diacylglycerol acyltransferase (22:6(4Z,7Z,10Z,13Z,16Z,19Z)/20:5(5Z,8Z,11Z,14Z,17Z)/22:6(4Z,7Z,10Z,13Z,16Z,19Z))): 1-18:2(9Z,12Z)-2-lysophosphatidylcholine + Triacylglycerol (22:6(4Z,7Z,10Z,13Z,16Z,19Z)/20:5(5Z,8Z,11Z,14Z,17Z)/22:6(4Z,7Z,10Z,13Z,16Z,19Z)) = 1,2-Diacyl-sn-glycerol(22:6(4Z,7Z,10Z,13Z,16Z,19Z)/20:5(5Z,8Z,11Z,14Z,17Z)) + Phosphatidylcholine(18:2(9Z,12Z)/22:6(4Z,7Z,10Z,13Z,16Z,19Z))
